TAF1: innate immunity interactions
Curated in InnateDB. Organism: Homo sapiens.

- BCL2A1 interacts with TAF1 (physical association; BCL2A1 dna). chromatin immunoprecipitation assays, T cell, T-lymphocyte cell line, PMID 12665576